Category: DNA Binding;TF Binding: TF co-factor binding;TF Gene
Organism: Homo sapiens
Source: Lambert2018, tfcat annot

Members (7):
- CDKN1A, CEBPZ, CNOT3, HOXB13, RFXANK, SUZ12, TMF1